Lipase 1 (gene LIP1, UniProt P17573, HMDBP12146); also called GCL I, Lipase I

Organism: Geotrichum candidum
EC: 3.1.1.3
Specific function: Hydrolyzes all ester bonds in triglyceride and displays a high affinity for triolein. For unsaturated substrates having long fatty acyl chains (C18:2 cis-9, cis-12 and C18:3 cis-9, cis-12, cis-15) GCL I shows higher specific activity than GCL II, whereas GCL II shows higher specific activity against saturated substrates having short fatty acid chains (C8, C10, C12 and C14).
Domains: COesterase (PF00135)

Associated metabolites
Diacylglycerol

Gene Ontology
Biological process: lipid catabolic process
Cellular component: extracellular region
Molecular function: triglyceride lipase activity

References
PMID 2481674, PMID 8306978, PMID 8370674, PMID 2115773, PMID 7737187